Cadmium Chloride (part 12 of 32)
Homo sapiens, Comparative Toxicogenomics Database, MeSH D019256

- [Cadmium Chloride results in increased abundance of Cadmium] which results in decreased expression of H1-1 mRNA (PMID 35301059)
- [Cadmium Chloride results in increased abundance of Cadmium] which results in increased expression of H1-2 mRNA (PMID 35301059)
- Cadmium Chloride results in increased expression of and results in decreased methylation of H1F0 mRNA (PMID 33830842)
- [Cadmium Chloride results in increased abundance of Cadmium] which results in increased expression of H2AC18 mRNA (PMID 35301059)
- [Cadmium Chloride results in increased abundance of Cadmium] which results in increased expression of H2AC19 mRNA (PMID 35301059)
- [Cadmium Chloride results in increased abundance of Cadmium] which results in increased expression of H2AC4 mRNA (PMID 35301059)
- [sodium arsenite co-treated with Cadmium Chloride co-treated with chromic oxide co-treated with chromous chloride co-treated with lead acetate] results in increased expression of H2AC6 mRNA (PMID 12634122)
- [Cadmium Chloride results in increased abundance of Cadmium] which results in increased expression of H2AC8 mRNA (PMID 35301059)
- [Cadmium Chloride results in increased abundance of Cadmium] which results in increased expression of and results in increased phosphorylation of H2AFX protein (PMID 31390735)
- [Cadmium Chloride results in increased abundance of Cadmium] which results in increased expression of H2AFX mRNA (PMID 31390735)
- [Cadmium Chloride results in increased abundance of Cadmium] which results in increased expression of H2AFX protein (PMID 31390735)
- 2-(5-benzo(1,3)dioxol-5-yl-2-tert-butyl-3H-imidazol-4-yl)-6-methylpyridine hydrochloride inhibits the reaction [[Cadmium Chloride results in increased abundance of Cadmium] which results in increased expression of H2AX protein] (PMID 30804470)
- 4-(5-benzo(1,3)dioxol-5-yl-4-pyridin-2-yl-1H-imidazol-2-yl)benzamide inhibits the reaction [[Cadmium Chloride results in increased abundance of Cadmium] which results in increased expression of H2AX protein] (PMID 30804470)
- [Cadmium Chloride results in increased abundance of Cadmium] which results in increased expression of H2AX protein (PMID 30804470)
- [Cadmium Chloride results in increased abundance of Cadmium] which results in increased expression of H2AZ2 mRNA (PMID 35301059)
- [Cadmium Chloride results in increased abundance of Cadmium] which results in increased expression of H2BC9 mRNA (PMID 35301059)
- [Cadmium Chloride results in increased abundance of Cadmium] which results in increased expression of H3-3B mRNA (PMID 35301059)
- [Cadmium Chloride results in increased abundance of Cadmium] which results in increased expression of H3C1 mRNA (PMID 35301059)
- [Cadmium Chloride results in increased abundance of Cadmium] which results in increased expression of H3C10 mRNA (PMID 36671501)
- [Cadmium Chloride results in increased abundance of Cadmium] which results in increased expression of H3C11 mRNA (PMID 35301059)
- [Cadmium Chloride results in increased abundance of Cadmium] which results in increased expression of H3C2 mRNA (PMID 35301059)
- 2-bromopalmitate inhibits the reaction [[Cadmium Chloride results in increased abundance of Cadmium] which results in increased palmitoylation of H3C7 protein] (PMID 38195004)
- [Cadmium Chloride results in increased abundance of Cadmium] which results in increased palmitoylation of H3C7 protein (PMID 38195004)
- [Cadmium Chloride results in increased abundance of Cadmium] which results in increased expression of H4C13 mRNA (PMID 35301059)
- 2-bromopalmitate inhibits the reaction [[Cadmium Chloride results in increased abundance of Cadmium] which results in increased palmitoylation of H4C15 protein] (PMID 38195004)
- [Cadmium Chloride results in increased abundance of Cadmium] which results in increased palmitoylation of H4C15 protein (PMID 38195004)
- [Cadmium Chloride results in increased abundance of Cadmium] which results in increased expression of H4C16 mRNA (PMID 35301059)
- [Cadmium Chloride results in increased abundance of Cadmium] which results in increased expression of H4C2 mRNA (PMID 35301059)
- [Cadmium Chloride results in increased abundance of Cadmium] which results in increased expression of H4C5 mRNA (PMID 35301059)
- [Cadmium Chloride results in increased abundance of Cadmium] which results in increased expression of H4C8 mRNA (PMID 35301059)
- 2-bromopalmitate inhibits the reaction [[Cadmium Chloride results in increased abundance of Cadmium] which results in increased palmitoylation of HACD3 protein] (PMID 38195004)
- [Cadmium Chloride results in increased abundance of Cadmium] which results in decreased expression of HACD3 mRNA (PMID 35301059)
- [Cadmium Chloride results in increased abundance of Cadmium] which results in increased palmitoylation of HACD3 protein (PMID 38195004)
- [Cadmium Chloride results in increased abundance of Cadmium] which results in increased expression of HACL2 mRNA (PMID 35301059)
- [Cadmium Chloride results in increased abundance of Cadmium] which results in increased expression of HAPSTR1 mRNA (PMID 35301059)
- [Cadmium Chloride results in increased abundance of Cadmium] which results in increased expression of HARS1 mRNA (PMID 35301059)
- 2-bromopalmitate inhibits the reaction [[Cadmium Chloride results in increased abundance of Cadmium] which results in increased palmitoylation of HAS2 protein] (PMID 38195004)
- [Cadmium Chloride results in increased abundance of Cadmium] which results in increased expression of HAS2 mRNA (PMID 35301059)
- [Cadmium Chloride results in increased abundance of Cadmium] which results in increased palmitoylation of HAS2 protein (PMID 38195004)
- [Cadmium Chloride results in increased abundance of Cadmium] which results in decreased expression of HAUS6 mRNA (PMID 29741670)
- [Cadmium Chloride results in increased abundance of Cadmium] which results in decreased expression of HAUS7 mRNA (PMID 35301059)
- 2-bromopalmitate inhibits the reaction [[Cadmium Chloride results in increased abundance of Cadmium] which results in increased palmitoylation of HBA2 protein] (PMID 38195004)
- [Cadmium Chloride results in increased abundance of Cadmium] which results in increased palmitoylation of HBA2 protein (PMID 38195004)
- 2-bromopalmitate inhibits the reaction [[Cadmium Chloride results in increased abundance of Cadmium] which results in increased palmitoylation of HBB protein] (PMID 38195004)
- [Cadmium Chloride results in increased abundance of Cadmium] which results in increased palmitoylation of HBB protein (PMID 38195004)
- [Cadmium Chloride results in increased abundance of Cadmium] which results in increased expression of HBEGF protein (PMID 31468104)
- [Cadmium Chloride results in increased abundance of Cadmium] which results in decreased expression of HCAR2 mRNA (PMID 35301059)
- [Cadmium Chloride results in increased abundance of Cadmium] which results in decreased expression of HCFC1 mRNA (PMID 35301059)
- [Cadmium Chloride results in increased abundance of Cadmium] which results in increased expression of HCFC2 mRNA (PMID 35301059)
- [sodium arsenite co-treated with Cadmium Chloride co-treated with chromic oxide co-treated with chromous chloride co-treated with lead acetate] results in decreased expression of HCK mRNA (PMID 12634122)
- [Cadmium Chloride results in increased abundance of Cadmium] which results in decreased expression of HCN1 mRNA (PMID 35301059)
- [Cadmium Chloride results in increased abundance of Cadmium] which results in decreased expression of HCRT mRNA (PMID 35301059)
- [Cadmium Chloride results in increased abundance of Cadmium] which results in decreased expression of HCRTR1 mRNA (PMID 35301059)
- [Cadmium Chloride results in increased abundance of Cadmium] which results in decreased expression of HDAC9 mRNA (PMID 35301059)
- [Cadmium Chloride results in increased abundance of Cadmium] which results in increased expression of HDGFL1 mRNA (PMID 35301059)
- [Cadmium Chloride results in increased abundance of Cadmium] which results in increased expression of HDHD2 mRNA (PMID 35301059)
- [Cadmium Chloride results in increased abundance of Cadmium] which results in increased expression of HDLBP mRNA (PMID 35301059)
- [Cadmium Chloride results in increased abundance of Cadmium] which results in decreased expression of HEATR9 mRNA (PMID 35301059)
- [Cadmium Chloride results in increased abundance of Cadmium] which results in increased expression of HECTD2 mRNA (PMID 35301059)
- [Cadmium Chloride results in increased abundance of Cadmium] which results in decreased expression of HECTD3 mRNA (PMID 35301059)
- [Cadmium Chloride results in increased abundance of Cadmium] which results in decreased expression of HECW2 mRNA (PMID 35301059)
- [Cadmium Chloride results in increased abundance of Cadmium] which results in decreased expression of HELT mRNA (PMID 35301059)
- [Cadmium Chloride results in increased abundance of Cadmium] which results in decreased expression of HEPH mRNA (PMID 32645461)
- [Cadmium Chloride results in increased abundance of Cadmium] which results in decreased expression of HERPUD2 mRNA (PMID 35301059)
- [Cadmium Chloride results in increased abundance of Cadmium] which results in increased expression of HES1 mRNA (PMID 36602393)
- [Cadmium Chloride results in increased abundance of Cadmium] which results in decreased expression of HEYL mRNA (PMID 35301059)
- [Cadmium Chloride results in increased abundance of Cadmium] which results in decreased expression of HFM1 mRNA (PMID 35301059)
- [Cadmium Chloride results in increased abundance of Cadmium] which results in increased expression of HGS mRNA (PMID 35301059)
- [Cadmium Chloride results in increased abundance of Cadmium] which results in decreased expression of HGSNAT mRNA (PMID 35301059)
- [Cadmium Chloride results in increased abundance of Cadmium] which results in increased expression of HIBCH mRNA (PMID 35301059)
- [Cadmium Chloride results in increased abundance of Cadmium] which results in increased expression of HIC2 mRNA (PMID 35301059)
- 2-(4-morpholinyl)-8-phenyl-4H-1-benzopyran-4-one inhibits the reaction [Cadmium Chloride results in increased expression of HIF1A protein] (PMID 21984483)
- Acetylcysteine inhibits the reaction [[Cadmium Chloride co-treated with sodium arsenite] results in increased expression of HIF1A mRNA] (PMID 29408318)
- [Cadmium Chloride co-treated with sodium arsenite] results in increased expression of HIF1A mRNA (PMID 29408318)
- Cadmium Chloride inhibits the reaction [cobaltous chloride results in increased activity of HIF1A protein] (PMID 11090055)
- Cadmium Chloride inhibits the reaction [Oxygen deficiency results in increased activity of HIF1A protein] (PMID 11090055)
- [Cadmium Chloride results in increased abundance of Cadmium] inhibits the reaction [roxadustat results in increased activity of HIF1A protein] (PMID 29741670)
- [Cadmium Chloride results in increased abundance of Cadmium] which affects the folding of HIF1A protein (PMID 35504338)
- [Cadmium Chloride results in increased abundance of Cadmium] which results in decreased activity of HIF1A protein (PMID 29741670)
- [Cadmium Chloride results in increased abundance of Cadmium] which results in increased expression of HIF1A protein (PMID 32917723)
- Cadmium Chloride results in increased expression of and results in increased hydroxylation of HIF1A protein (PMID 28302721)
- diphenyleneiodonium inhibits the reaction [Cadmium Chloride results in increased expression of HIF1A protein] (PMID 21984483)
- HIF1A protein affects the reaction [Cadmium Chloride results in increased cleavage of NOTCH1 protein] (PMID 28302721)
- MitoTEMPO inhibits the reaction [[Cadmium Chloride results in increased abundance of Cadmium] which results in increased expression of HIF1A protein] (PMID 32917723)
- NOTCH1 protein affects the reaction [Cadmium Chloride results in increased expression of and results in increased hydroxylation of HIF1A protein] (PMID 28302721)
- picropodophyllin inhibits the reaction [Cadmium Chloride results in increased expression of HIF1A protein] (PMID 28302721)
- PPARG protein inhibits the reaction [[Cadmium Chloride results in increased abundance of Cadmium] which results in increased expression of HIF1A protein] (PMID 32917723)
- Sirolimus inhibits the reaction [Cadmium Chloride results in increased expression of HIF1A protein] (PMID 21984483, 28302721)
- U 0126 inhibits the reaction [Cadmium Chloride results in increased expression of HIF1A protein] (PMID 21984483, 28302721)
- [Cadmium Chloride results in increased abundance of Cadmium] which results in increased expression of HINT1 protein (PMID 33040242)
- [Cadmium Chloride results in increased abundance of Cadmium] which results in decreased expression of HIPK2 mRNA (PMID 35301059)
- [Cadmium Chloride results in increased abundance of Cadmium] which results in decreased expression of HIPK4 mRNA (PMID 35301059)
- 3-methyladenine inhibits the reaction [[Cadmium Chloride results in increased abundance of Cadmium] which results in increased expression of HK2 protein] (PMID 34481905, 36336208)
- [[Cadmium Chloride results in increased abundance of Cadmium] which co-treated with Palmitic Acid] results in increased expression of HK2 protein (PMID 39296152)
- [Cadmium Chloride results in increased abundance of Cadmium] which results in increased expression of HK2 mRNA (PMID 35301059)
- [Cadmium Chloride results in increased abundance of Cadmium] which results in increased expression of HK2 protein (PMID 34481905, 36336208)
- Carbonyl Cyanide m-Chlorophenyl Hydrazone inhibits the reaction [[Cadmium Chloride results in increased abundance of Cadmium] which results in increased expression of HK2 protein] (PMID 34481905)
- Deoxyglucose inhibits the reaction [[Cadmium Chloride results in increased abundance of Cadmium] which results in increased expression of HK2 protein] (PMID 34481905)
- HMGA2 protein affects the reaction [[Cadmium Chloride results in increased abundance of Cadmium] which results in increased expression of HK2 protein] (PMID 34481905)
- [Lactic Acid co-treated with Deoxyglucose] inhibits the reaction [[Cadmium Chloride results in increased abundance of Cadmium] which results in increased expression of HK2 protein] (PMID 36336208)
- Sirolimus inhibits the reaction [[Cadmium Chloride results in increased abundance of Cadmium] which results in increased expression of HK2 protein] (PMID 36336208)
- [Cadmium Chloride results in increased abundance of Cadmium] which results in increased expression of HLA-DRA mRNA (PMID 36602393)
- [Cadmium Chloride results in increased abundance of Cadmium] which results in increased expression of HLA-E mRNA (PMID 35301059)
- [Cadmium Chloride results in increased abundance of Cadmium] which results in increased expression of HLA-V mRNA (PMID 35301059)
- [Cadmium Chloride results in increased abundance of Cadmium] which results in decreased expression of HMBOX1 mRNA (PMID 35301059)
- [Cadmium Chloride results in increased abundance of Cadmium] which results in increased expression of HMBS mRNA (PMID 35301059)
- [Cadmium Chloride results in increased abundance of Cadmium] which results in increased expression of HMG20B mRNA (PMID 35301059)
- [Cadmium Chloride results in increased abundance of Cadmium] which results in decreased expression of HMGA1 mRNA (PMID 35301059)
- [Cadmium Chloride results in increased abundance of Cadmium] which results in increased expression of HMGA2 protein (PMID 34481905)
- HMGA2 protein affects the reaction [[Cadmium Chloride results in increased abundance of Cadmium] which results in decreased expression of ND1 protein] (PMID 34481905)
- HMGA2 protein affects the reaction [[Cadmium Chloride results in increased abundance of Cadmium] which results in increased expression of LDHA protein] (PMID 34481905)
- HMGA2 protein affects the reaction [[Cadmium Chloride results in increased abundance of Cadmium] which results in increased expression of PKM protein] (PMID 34481905)
- HMGA2 protein affects the reaction [[Cadmium Chloride results in increased abundance of Cadmium] which results in increased expression of SLC2A1 protein] (PMID 34481905)
- HMGA2 protein affects the reaction [Cadmium Chloride results in increased expression of MMP2 protein] (PMID 28830677)
- HMGA2 protein affects the reaction [Cadmium Chloride results in increased expression of MMP9 protein] (PMID 28830677)
- HMGA2 protein affects the reaction [Cadmium Chloride results in increased phosphorylation of PTK2 protein] (PMID 28830677)
- Cadmium Chloride results in increased expression of and results in increased methylation of HMGB1 mRNA (PMID 33830842)
- [Cadmium Chloride results in increased abundance of Cadmium] which results in increased expression of HMGCL mRNA (PMID 35301059)
- [Cadmium Chloride results in increased abundance of Cadmium] which results in increased expression of HMGN2 mRNA (PMID 35301059)
- [Cadmium Chloride results in increased abundance of Cadmium] which results in decreased expression of HMGN5 mRNA (PMID 35301059)
- 1,10-phenanthroline inhibits the reaction [Cadmium Chloride results in increased expression of HMOX1 mRNA] (PMID 9747510)
- 1,2-Dihydroxybenzene-3,5-Disulfonic Acid Disodium Salt inhibits the reaction [Cadmium Chloride results in increased activity of HMOX1 protein] (PMID 20934533)
- 1,2-Dihydroxybenzene-3,5-Disulfonic Acid Disodium Salt inhibits the reaction [Cadmium Chloride results in increased expression of HMOX1 mRNA] (PMID 20934533)
- 1,2-Dihydroxybenzene-3,5-Disulfonic Acid Disodium Salt inhibits the reaction [Cadmium Chloride results in increased expression of HMOX1 protein] (PMID 20934533)
- 2-(2-amino-3-methoxyphenyl)-4H-1-benzopyran-4-one inhibits the reaction [Cadmium Chloride results in increased expression of HMOX1 protein] (PMID 22659318)
- 2,2'-Dipyridyl analog inhibits the reaction [Cadmium Chloride results in increased expression of HMOX1 mRNA] (PMID 20934533)
- 2,2'-Dipyridyl analog inhibits the reaction [Cadmium Chloride results in increased expression of HMOX1 protein] (PMID 20934533)
- 2-(4-morpholinyl)-8-phenyl-4H-1-benzopyran-4-one promotes the reaction [Cadmium Chloride results in increased expression of HMOX1 protein] (PMID 22659318)
- acetovanillone inhibits the reaction [Cadmium Chloride results in increased activity of HMOX1 protein] (PMID 20934533)
- acetovanillone inhibits the reaction [Cadmium Chloride results in increased expression of HMOX1 mRNA] (PMID 20934533)
- acetovanillone inhibits the reaction [Cadmium Chloride results in increased expression of HMOX1 protein] (PMID 20934533)
- Acetylcysteine inhibits the reaction [Cadmium Chloride results in increased expression of HMOX1 mRNA] (PMID 20054154, 9545559, 9747510)
- Acetylcysteine inhibits the reaction [Cadmium Chloride results in increased expression of HMOX1 protein] (PMID 16959797, 22659318)
- Allopurinol inhibits the reaction [Cadmium Chloride results in increased expression of HMOX1 protein] (PMID 22659318)
- Buthionine Sulfoximine promotes the reaction [Cadmium Chloride results in increased expression of HMOX1 protein] (PMID 22659318)
- [Cadmium Chloride co-treated with Benzo(a)pyrene] results in increased expression of HMOX1 mRNA (PMID 25170436)
- [Cadmium Chloride co-treated with sodium arsenite] results in increased expression of HMOX1 mRNA (PMID 26472158)
- [Cadmium Chloride co-treated with titanium dioxide] results in increased expression of HMOX1 mRNA (PMID 21671166)
- [Cadmium Chloride results in increased abundance of Cadmium] which results in increased expression of HMOX1 mRNA (PMID 29741670, 31738976, 32645461)
- calphostin C inhibits the reaction [Cadmium Chloride results in increased expression of HMOX1 protein] (PMID 22659318)
- Deferoxamine inhibits the reaction [Cadmium Chloride results in increased activity of HMOX1 protein] (PMID 20934533)
- Deferoxamine inhibits the reaction [Cadmium Chloride results in increased expression of HMOX1 mRNA] (PMID 20934533)
- Deferoxamine inhibits the reaction [Cadmium Chloride results in increased expression of HMOX1 protein] (PMID 20934533)
- diacetyldichlorofluorescein inhibits the reaction [Cadmium Chloride results in increased expression of HMOX1 mRNA] (PMID 16959797)
- diacetyldichlorofluorescein inhibits the reaction [Cadmium Chloride results in increased expression of HMOX1 protein] (PMID 16959797)
- diphenyleneiodonium inhibits the reaction [Cadmium Chloride results in increased activity of HMOX1 protein] (PMID 20934533)
- diphenyleneiodonium inhibits the reaction [Cadmium Chloride results in increased expression of HMOX1 mRNA] (PMID 20934533)
- diphenyleneiodonium inhibits the reaction [Cadmium Chloride results in increased expression of HMOX1 protein] (PMID 20934533)
- ferrous sulfate inhibits the reaction [2,2'-Dipyridyl analog inhibits the reaction [Cadmium Chloride results in increased expression of HMOX1 mRNA]] (PMID 20934533)
- ferrous sulfate inhibits the reaction [2,2'-Dipyridyl analog inhibits the reaction [Cadmium Chloride results in increased expression of HMOX1 protein]] (PMID 20934533)
- ferrous sulfate inhibits the reaction [Deferoxamine inhibits the reaction [Cadmium Chloride results in increased activity of HMOX1 protein]] (PMID 20934533)
- ferrous sulfate inhibits the reaction [Deferoxamine inhibits the reaction [Cadmium Chloride results in increased expression of HMOX1 mRNA]] (PMID 20934533)
- Genistein inhibits the reaction [Cadmium Chloride results in increased expression of HMOX1 mRNA] (PMID 9722676)
- Genistein promotes the reaction [Cadmium Chloride results in increased expression of HMOX1 protein] (PMID 22659318)
- Glutathione inhibits the reaction [Cadmium Chloride results in increased expression of HMOX1 mRNA] (PMID 20934533)
- herbimycin inhibits the reaction [Cadmium Chloride results in increased expression of HMOX1 mRNA] (PMID 9722676)
- Ketoconazole inhibits the reaction [Cadmium Chloride results in increased expression of HMOX1 protein] (PMID 22659318)
- NFE2L2 mutant form inhibits the reaction [Cadmium Chloride results in increased expression of HMOX1 mRNA] (PMID 10874044)
- NOTCH1 protein affects the reaction [Cadmium Chloride results in increased expression of HMOX1 protein] (PMID 28302721)
- Rotenone inhibits the reaction [Cadmium Chloride results in increased expression of HMOX1 protein] (PMID 22659318)
- 2-bromopalmitate inhibits the reaction [[Cadmium Chloride results in increased abundance of Cadmium] which results in increased palmitoylation of HMOX2 protein] (PMID 38195004)
- [Cadmium Chloride results in increased abundance of Cadmium] which results in increased palmitoylation of HMOX2 protein (PMID 38195004)
- 2-bromopalmitate inhibits the reaction [[Cadmium Chloride results in increased abundance of Cadmium] which results in increased palmitoylation of HNRNPA2B1 protein] (PMID 38195004)
- [Cadmium Chloride results in increased abundance of Cadmium] which results in increased palmitoylation of HNRNPA2B1 protein (PMID 38195004)
- [Cadmium Chloride results in increased abundance of Cadmium] which results in increased expression of HNRNPAB mRNA (PMID 35301059)
- [Cadmium Chloride results in increased abundance of Cadmium] which results in increased expression of HNRNPCL1 mRNA (PMID 35301059)
- [Cadmium Chloride results in increased abundance of Cadmium] which results in increased expression of HNRNPCL2 mRNA (PMID 35301059)
- [Cadmium Chloride results in increased abundance of Cadmium] which results in increased expression of HNRNPCL4 mRNA (PMID 35301059)
- 2-bromopalmitate inhibits the reaction [[Cadmium Chloride results in increased abundance of Cadmium] which results in increased palmitoylation of HNRNPH1 protein] (PMID 38195004)
- [Cadmium Chloride results in increased abundance of Cadmium] which results in increased expression of HNRNPH1 mRNA (PMID 35301059)
- [Cadmium Chloride results in increased abundance of Cadmium] which results in increased palmitoylation of HNRNPH1 protein (PMID 38195004)
- [Cadmium Chloride results in increased abundance of Cadmium] which results in increased expression of HNRNPH2 mRNA (PMID 35301059)
- [Cadmium Chloride results in increased abundance of Cadmium] which results in increased expression of HNRNPLL mRNA (PMID 35301059)
- [Cadmium Chloride results in increased abundance of Cadmium] which results in increased expression of HNRNPM mRNA (PMID 35301059)
- [Cadmium Chloride results in increased abundance of Cadmium] which results in decreased expression of HOMEZ mRNA (PMID 35301059)
- [Cadmium Chloride results in increased abundance of Cadmium] which results in decreased expression of HOXA7 mRNA (PMID 35301059)
- [Cadmium Chloride results in increased abundance of Cadmium] which results in decreased expression of HOXC6 mRNA (PMID 35301059)
- [Cadmium Chloride results in increased abundance of Cadmium] which results in decreased expression of HOXC8 mRNA (PMID 35301059)
- [Cadmium Chloride results in increased abundance of Cadmium] which results in decreased expression of HOXC9 mRNA (PMID 35301059)
- [Cadmium Chloride results in increased abundance of Cadmium] which results in decreased expression of HOXD12 mRNA (PMID 35301059)
- [Cadmium Chloride results in increased abundance of Cadmium] which results in decreased expression of HPCA mRNA (PMID 35301059)
- [Cadmium Chloride results in increased abundance of Cadmium] which results in increased expression of HPCAL1 mRNA (PMID 35301059)
- [Cadmium Chloride results in increased abundance of Cadmium] which results in increased expression of HPD mRNA (PMID 35301059)
- [Cadmium Chloride results in increased abundance of Cadmium] which results in decreased expression of HPGD mRNA (PMID 35301059)
- [Cadmium Chloride results in increased abundance of Cadmium] which results in decreased expression of HPS3 mRNA (PMID 35301059)
- HRAS protein mutant form affects the susceptibility to Cadmium Chloride (PMID 23376331)
- [Cadmium Chloride results in increased abundance of Cadmium] which results in decreased expression of HRCT1 mRNA (PMID 35301059)
- 2-bromopalmitate inhibits the reaction [[Cadmium Chloride results in increased abundance of Cadmium] which results in increased palmitoylation of HRG protein] (PMID 38195004)
- [Cadmium Chloride results in increased abundance of Cadmium] which results in increased palmitoylation of HRG protein (PMID 38195004)
- [Cadmium Chloride results in increased abundance of Cadmium] which results in decreased expression of HS1BP3 mRNA (PMID 35301059)
- [Cadmium Chloride results in increased abundance of Cadmium] which results in increased expression of HS3ST2 mRNA (PMID 29741670)
- [Cadmium Chloride results in increased abundance of Cadmium] which results in decreased expression of HSD11B2 mRNA (PMID 35384129)
- [Cadmium Chloride results in increased abundance of Cadmium] which results in decreased expression of HSD11B2 protein (PMID 35384129)
- [Sodium Selenite results in increased abundance of Selenium] inhibits the reaction [[Cadmium Chloride results in increased abundance of Cadmium] which results in decreased expression of HSD11B2 mRNA] (PMID 35384129)
- [Sodium Selenite results in increased abundance of Selenium] inhibits the reaction [[Cadmium Chloride results in increased abundance of Cadmium] which results in decreased expression of HSD11B2 protein] (PMID 35384129)
- SP1 protein affects the reaction [[Cadmium Chloride results in increased abundance of Cadmium] which results in decreased expression of HSD11B2 protein] (PMID 35384129)
- [Cadmium Chloride results in increased abundance of Cadmium] which results in increased expression of HSD17B10 mRNA (PMID 35301059)
- [Cadmium Chloride results in increased abundance of Cadmium] which results in decreased expression of HSD17B3 mRNA (PMID 35301059)
- [Cadmium Chloride results in increased abundance of Cadmium] which results in increased expression of HSD17B4 mRNA (PMID 35301059)
- Acetylcysteine inhibits the reaction [Cadmium Chloride results in decreased activity of HSF1 protein] (PMID 10403520)
- Cadmium Chloride promotes the reaction [HSF1 protein binds to HSF1 protein binds to HSF1 protein] (PMID 11341981)
- Resveratrol inhibits the reaction [Cadmium Chloride results in decreased phosphorylation of HSF1 protein] (PMID 24412756)
- 2-bromopalmitate inhibits the reaction [[Cadmium Chloride results in increased abundance of Cadmium] which results in increased palmitoylation of HSF2 protein] (PMID 38195004)
- [Cadmium Chloride results in increased abundance of Cadmium] which results in increased palmitoylation of HSF2 protein (PMID 38195004)
- 2-bromopalmitate inhibits the reaction [[Cadmium Chloride results in increased abundance of Cadmium] which results in increased palmitoylation of HSP90AB2P protein] (PMID 38195004)
- [Cadmium Chloride results in increased abundance of Cadmium] which results in increased palmitoylation of HSP90AB2P protein (PMID 38195004)
- [Cadmium Chloride results in increased abundance of Cadmium] which results in decreased expression of HSP90B1 protein (PMID 33040242)
- Cadmium Chloride results in increased expression of and results in increased methylation of HSP90B1 mRNA (PMID 33830842)
- [Cadmium Chloride results in increased abundance of Cadmium] which results in increased expression of HSPA12A mRNA (PMID 35301059)
